Pathway: nylon-6 oligomer degradation
Organism: Pseudomonas sp. (strain NK87)

Class: Xenobiotic degradation

Member: 6-aminohexanoate-cyclic-dimer hydrolase, gene nylA, UniProt P13397, EC 3.5.2.12
  1,8-diazacyclotetradecane-2,9-dione + H2O = N-(6-aminohexanoyl)-6-aminohexanoate [RHEA:16225]
